RHEA:70175: glucosylgalactose phosphorylase

Enzyme classification: EC 2.4.1.388, glucosylgalactose phosphorylase
Equation: beta-D-glucosyl-(1->4)-D-galactose + phosphate = D-galactose + alpha-D-glucose 1-phosphate
Left side:
- beta-D-glucosyl-(1->4)-D-galactose [β-D-Glcp-(1→4)-D-Galp]: CHEBI:152811; formula C12H22O11, charge 0; SMILES OC[C@H]1O[C@@H](O[C@@H]2[C@H](O)[C@@H](O)C(O)O[C@@H]2CO)[C@H](O)[C@@H](O)[C@@H]1O
- phosphate [hydrogenphosphate]: CHEBI:43474; formula HO4P, charge -2; SMILES O=P([O-])([O-])O
Right side:
- D-galactose [D-galactopyranose]: CHEBI:4139; formula C6H12O6, charge 0; SMILES OC[C@H]1OC(O)[C@H](O)[C@@H](O)[C@H]1O
- alpha-D-glucose 1-phosphate [α-D-glucose 1-phosphate(2−)]: CHEBI:58601; formula C6H11O9P, charge -2; SMILES O=P([O-])([O-])O[C@H]1O[C@H](CO)[C@@H](O)[C@H](O)[C@H]1O
Reaction SMILES (left to right): OC[C@H]1O[C@@H](O[C@@H]2[C@H](O)[C@@H](O)C(O)O[C@@H]2CO)[C@H](O)[C@@H](O)[C@@H]1O.O=P([O-])([O-])O>>OC[C@H]1OC(O)[C@H](O)[C@@H](O)[C@H]1O.O=P([O-])([O-])O[C@H]1O[C@H](CO)[C@@H](O)[C@H](O)[C@H]1O
Status: approved, chemically balanced.
Cross-references: KEGG R12979; MetaCyc RXN-22645

Literature: PMID:34541742
